Reaction: Dextran + Sucrose <-> D-Fructose + Alternan (SABIO-RK)

Streptococcus mutans: enzyme (EC 2.4.1.140).
  Dextran + Sucrose => D-Fructose + Alternan; recombinant; pH 5.5, 37 °C; Km(Sucrose) 0.0163 M, concentration(Dextran) 5e-05 M, concentration(Sucrose) 0.001 to 0.04